Pathway figure: Vitamin D (both D3 and D2) metabolic pathway and its physiological impact on immune cells
Paper: Exploring the Evidence for an Immunomodulatory Role of Vitamin D in Juvenile and Adult Rheumatic Disease. Jiaqi Zou, et al. Front Immunol. 2020;11:616483. PMC7930375, F1
Candidate Homo sapiens genes, from OCR of the figure and alias matching: VIT, CYP2R1, CYP27B1, VDR, CD4

Caption: Vitamin D (both D3 and D2) metabolic pathway and its physiological impact on immune cells. D3 is synthesized from either 7-dehydrocholesterol from the skin via UVB activation or through the diet. D2 is obtained from the diet. CYP2R1 enzyme converts D3/D2 to 25(OH)D3/D2 in the liver. CYP27B1 transforms 25(OH)D3/D2 into 1,25(OH)2D3/D2 in the kidneys. 1,25(OH)2D binds to VDR in immune cells which then bind to VDRE on genes to change gene expression. 1,25(OH)2D can inhibit dendritic cell maturation, promote monocyte proliferation and differentiation into macrophages. It can also increase anti-inflammatory cytokines and the frequency of Tregs, as well as reduce pro-inflammatory Th1 cytokines. 1,25(OH)2D can also reduce the ratio of CD4/CD8 and inhibit pro-inflammatory T cell differentiation and suppress antibody production by B cells.
